Pathway signaling network generated from the genes located within the top 100 DM tiling regions
Genome-Wide Tiling Array Analysis of HPV-Induced Warts Reveals Aberrant Methylation of Protein-Coding and Non-Coding Regions. Laith N. AL-Eitan, et al. Genes (Basel). 2020 Jan;11(1):34. PMC7017144, F10

Automatic matches of the figure's words to Homo sapiens gene names (unchecked): CCL11, NRG1, FGF21, GDNF, PTPRA, ERBB4, ERBB3, JDP2, ERBB2, SRC, NR3C1, LYN, ADAM19, RAN, PRKCD, KCNB1, FKBP5, VRK1, SUFU, CTNNB1, PAK4, ITGB5, ARHGAP24, ATM, FBXL17, PXN, CTNND2, CDC42, ROCK1, POLE, PRKCE, CSNK2A2, CSNK2A1, ITSN1, ERBIN, HPGD, NOS1, ARVCF, PLK3, SNAI2, PLAT, DST, IRF2BP1, IRF2BP2, ATF2, TWIST1, IRF2, CREB5, SMAD3, SMAD4, CCND1, STAT1
